HAAO (3-hydroxyanthranilate 3,4-dioxygenase)
Signalling relations curated in SPIKE. Organism: Homo sapiens.

- Interacts with: GAD1 (IP) [PMID 16189514]